Environmental Pollutants
Hypentelium nigricans, Comparative Toxicogenomics Database, MeSH D004785

Environmental Pollutants results in decreased activity of protein:
- ALAD (PMID 17335901)
